Organism: Homo sapiens

Regulation collected from pathway and interaction resources:
- PRKCA (Protein kinase C alpha type) inhibits [this gene product] [HPRD, HPRD-phos, PhosphoNetworks, PhosphoPoint, PhosphoSite, SIGNOR, iPTMnet, phosphoELM; PMID 15228384]
- AR (Androgen receptor) regulates transcription of [this gene product] [HTRIdb; PMID 20610535]
- FOXP3 (Forkhead box protein P3) regulates transcription of [this gene product] [HTRIdb; PMID 20554955]
- Phosphorylation at Ser22 by PRKCA [HPRD, KEA; PMID 15228384]
- Phosphorylation at Ser26 by PRKCA [HPRD, KEA; PMID 15228384]
- Phosphorylation at Ser66 by PRKCA [HPRD, KEA, PhosphoSite, SIGNOR, phosphoELM; PMID 15228384]
- Phosphorylation at Ser70 by PRKCA [HPRD, KEA, PhosphoNetworks, PhosphoSite, SIGNOR, phosphoELM; PMID 15228384]
- Binding partners, no direction known: [this gene product] [DIP, HINT, HPRD, IntAct, Lit-BM-17; PMID 18334213, 12084710, 12200442]; HAX1 [HPRD, SPIKE; PMID 16169070]; IGSF21 [HPRD, SPIKE; PMID 16169070, 17145710]

Intercellular roles and location: intracellular, plasma membrane

Target: DGKD
Identifier: Q16760
Protein name: Diacylglycerol kinase delta